Fatty acid biosynthesis in Shewanella sp. (strain MR-4)

Class: Lipid metabolism

Member: 3-hydroxydecanoyl-[acyl-carrier-protein] dehydratase, gene fabA (Shewmr4_1545), UniProt Q0HJZ4, EC 4.2.1.59, 5.3.3.14
  a (3R)-hydroxyacyl-[ACP] = a (2E)-enoyl-[ACP] + H2O [RHEA:13097]
  (3R)-hydroxydecanoyl-[ACP] = (2E)-decenoyl-[ACP] + H2O [RHEA:41860]
  (2E)-decenoyl-[ACP] = (3Z)-decenoyl-[ACP] [RHEA:23568]
  Location: Cytoplasm
  Evidence for the pathway: by sequence model
